SynGO synapse annotation of Ptn
GO-CAM causal activity model. Organism: Mus musculus.
Rationale: Over-expression of PTN/HB-GAM diminishes LTP (Fig. 2C) and deletion of the coding gene enhances LTP (Fig. 4C). A later paper by the same group shows that this might occur via modulating inhibitory synapses involved in the circuit.. Experimental description: Role of Heparin-Binding Growth-Associated Molecule (HB-GAM) in Hippocampal LTP and Spatial Learning Revealed by Studies on Overexpressing and Knockout Mice (Title, p. 330) 20/4/2018 Pim - Species of over-expressed PTN_MOUSE, Pleiotrophin, Heparin-binding growth-associated molecule (HB-GAM) Heparin-binding neutrophic factor; Osteoblast-specific factor 1 is not stated in the publication. Species was traced back to rat via PMID:217035: "l rats as described (6). The purified mRNA was used to synthesize cDNA with a random primer method (cDNA synthesis kit of Amersham Corp.)."

Annotated activities:
1. activity of Ptn [field potential recording, knockout, over expression analysis: PMID 12093164]
   part of: modulation of chemical synaptic transmission (occurs in Schaffer collateral - CA1 synapse) [PMID 12093164]

Gene products: Ptn